MNXR173528: R07567

Reaction: Phoenicoxanthin (MNXM3530) = 3-Hydroxyechinenone (MNXM734801)
Not balanced or not checked.

The same reaction in each source database:
- ModelSEED rxn15691 (R07567): 3-Hydroxyechinenone = Adonirubin
